iACB23LX: Novel high-quality model of A. baumannii ATCC 17978 (BioModels MODEL2309120001): Fatty acid metabolism
Organism: Acinetobacter baumannii ATCC 17978
45 reactions and 32 genes.

1. Acetyl-CoA C-acetyltransferase (ACACT1r), EC 2.3.1.9
   2 Acetyl-CoA <=> Acetoacetyl-CoA + CoA  (cytosol)
   Genes: YP_001084758.1 or YP_001085850.1 or YP_001085860.1

2. 3-hydroxyacyl-CoA dehydrogenase (acetoacetyl-CoA) (HACD1), EC 1.1.1.35
   Acetoacetyl-CoA + H+ + NADH <=> (S)-3-Hydroxybutanoyl-CoA + NAD+  (cytosol)
   Genes: YP_001084291.1 or YP_001085179.1

3. Acetyl-CoA carboxylase (ACCOAC), EC 6.4.1.2
   Acetyl-CoA + ATP + Bicarbonate => ADP + H+ + Malonyl CoA + Phosphate  (cytosol)
   Genes: YP_001085040.1 or (YP_001083659.1 and YP_001084300.1) or (YP_001083659.1 and YP_001084403.1) or (YP_001083659.1 and YP_001085040.1) or (YP_001084300.1 and YP_001085039.1) or (YP_001084300.1 and YP_001085040.1) or (YP_001084300.1 and YP_001085877.1) or (YP_001084403.1 and YP_001085039.1) or (YP_001084403.1 and YP_001085040.1) or (YP_001084403.1 and YP_001085877.1) or (YP_001085039.1 and YP_001085040.1) or (YP_001085040.1 and YP_001085877.1)

4. Malonyl-CoA-ACP transacylase (MCOATA), EC 2.3.1.-, 2.3.1.0, 2.3.1.39, 2.3.1.85, 2.3.1.86
   Acyl carrier protein + Malonyl CoA => Malonyl-[acyl-carrier protein] + CoA  (cytosol)
   Genes: YP_001083857.1

5. Beta-ketoacyl-ACP synthase (KAS14), EC 2.3.1.-, 2.3.1.179, 2.3.1.180, 2.3.1.41, 2.3.1.85, 2.3.1.86
   Acetyl-ACP + 2 H+ + Malonyl-[acyl-carrier protein] => Acetoacetyl-ACP + Acyl carrier protein + CO2  (cytosol)
   Genes: YP_001083175.1 or YP_001083897.1

6. (3R)-3-hydroxybutanoyl-[acyl-carrier protein]:NADP+ oxidoreductase (R04533)
   Acetoacetyl-ACP + NADPH => (R)-3-Hydroxybutanoyl-[acyl-carrier protei_c + NADP+  (cytosol)
   Genes: YP_001083858.1 or YP_001085090.1 or YP_001084439.1 or YP_001084887.1

7. butyryl-[acyl-carrier protein]:malonyl-[acyl-carrier-protein] C-acyltransferase (decarboxylating) (R04952)
   Butyryl-[acp]; + Malonyl-[acyl-carrier protein] + H+ => 3-Oxohexanoyl-[acyl-carrier protei_c + CO2 + Acyl carrier protein  (cytosol)
   Genes: YP_001083175.1 or YP_001083897.1

8. 3-oxoacyl-[acyl-carrier-protein] reductase (n-C6:0) (3OAR60), EC 1.1.1.100, 2.3.1.-, 2.3.1.85, 2.3.1.86
   3-Oxohexanoyl-[acyl-carrier protei_c + H+ + NADPH => (R)-3-Hydroxyhexanoyl-[acyl-carrier protein] + NADP+  (cytosol)
   Genes: YP_001083858.1 or YP_001085090.1 or YP_001084439.1 or YP_001084887.1

9. 3-hydroxyacyl-[acyl-carrier-protein] dehydratase (3HAD60), EC 2.3.1.-, 2.3.1.85, 2.3.1.86, 4.2.1.58, 4.2.1.59
   (R)-3-Hydroxyhexanoyl-[acyl-carrier protein] => H2O + Trans-Hex-2-enoyl-[acyl-carrier protei_c  (cytosol)
   Genes: YP_001084995.1

10. hexanoyl-[acp]:NAD+ trans-2-oxidoreductase (R04955)
   Trans-Hex-2-enoyl-[acyl-carrier protei_c + NADH + H+ => Hexanoyl-[acp]; + NAD+  (cytosol)
   Genes: YP_001083589.1

11. hexanoyl-[acyl-carrier protein]:malonyl-[acyl-carrier-protein] C-acyltransferase (decarboxylating) (R04957)
   Hexanoyl-[acp]; + Malonyl-[acyl-carrier protein] + H+ => 3-Oxooctanoyl-[acyl-carrier protei_c + CO2 + Acyl carrier protein  (cytosol)
   Genes: YP_001083175.1 or YP_001083897.1

12. 3-oxoacyl-[acyl-carrier-protein] reductase (n-C8:0) (3OAR80), EC 1.1.1.100, 2.3.1.-, 2.3.1.85, 2.3.1.86
   3-Oxooctanoyl-[acyl-carrier protei_c + H+ + NADPH => (R)-3-Hydroxyoctanoyl-[acyl-carrier protein] + NADP+  (cytosol)
   Genes: YP_001083858.1 or YP_001085090.1 or YP_001084439.1 or YP_001084887.1

13. 3-hydroxyacyl-[acyl-carrier-protein] dehydratase (3HAD80), EC 2.3.1.-, 2.3.1.85, 2.3.1.86, 4.2.1.58, 4.2.1.59, 4.2.1.61
   (R)-3-Hydroxyoctanoyl-[acyl-carrier protein] => H2O + Trans-Oct-2-enoyl-[acyl-carrier protei_c  (cytosol)
   Genes: YP_001084995.1

14. octanoyl-[acp]:NAD+ trans-2-oxidoreductase (R04958)
   Trans-Oct-2-enoyl-[acyl-carrier protei_c + NADH + H+ => Octanoyl-[acp]; + NAD+  (cytosol)
   Genes: YP_001083589.1

15. Octanoyl-[acyl-carrier protein]:malonyl-[acyl-carrier-protein] C-acyltransferase (decarboxylating) (R04960)
   Octanoyl-[acp]; + Malonyl-[acyl-carrier protein] + H+ => 3-Oxodecanoyl-[acyl-carrier protei_c + CO2 + Acyl carrier protein  (cytosol)
   Genes: YP_001083175.1 or YP_001083897.1

16. 3-oxoacyl-[acyl-carrier-protein] reductase (n-C10:0) (3OAR100), EC 1.1.1.100, 2.3.1.-, 2.3.1.85, 2.3.1.86
   3-Oxodecanoyl-[acyl-carrier protei_c + H+ + NADPH => (R)-3-Hydroxydecanoyl-[acyl-carrier protein] + NADP+  (cytosol)
   Genes: YP_001083858.1 or YP_001085090.1 or YP_001084439.1 or YP_001084887.1

17. 3-hydroxyacyl-[acyl-carrier-protein] dehydratase (3HAD100), EC 2.3.1.-, 2.3.1.85, 2.3.1.86, 4.2.1.58, 4.2.1.59, 4.2.1.60, 4.2.1.61
   (R)-3-Hydroxydecanoyl-[acyl-carrier protein] => H2O + Trans-Dec-2-enoyl-[acyl-carrier protei_c  (cytosol)
   Genes: YP_001084995.1

18. decanoyl-[acp]:NAD+ trans-2-oxidoreductase (R04961)
   Trans-Dec-2-enoyl-[acyl-carrier protei_c + NADH + H+ => Decanoyl-[acp]; + NAD+  (cytosol)
   Genes: YP_001083589.1

19. Decanoyl-[acyl-carrier protein]:malonyl-[acyl-carrier-protein] C-acyltransferase (decarboxylating) (R04963)
   Decanoyl-[acp]; + Malonyl-[acyl-carrier protein] + H+ => 3-Oxododecanoyl-[acyl-carrier protei_c + CO2 + Acyl carrier protein  (cytosol)
   Genes: YP_001083175.1 or YP_001083897.1

20. 3-oxoacyl-[acyl-carrier-protein] reductase (n-C12:0) (3OAR120), EC 1.1.1.100, 2.3.1.-, 2.3.1.85, 2.3.1.86
   3-Oxododecanoyl-[acyl-carrier protei_c + H+ + NADPH => (R)-3-Hydroxydodecanoyl-[acyl-carrier protein] + NADP+  (cytosol)
   Genes: YP_001083858.1 or YP_001085090.1 or YP_001084439.1 or YP_001084887.1

21. 3-hydroxyacyl-[acyl-carrier-protein] dehydratase (3HAD120), EC 2.3.1.-, 2.3.1.85, 2.3.1.86, 4.2.1.58, 4.2.1.59, 4.2.1.60, 4.2.1.61
   (R)-3-Hydroxydodecanoyl-[acyl-carrier protein] => H2O + Trans-Dodec-2-enoyl-[acyl-carrier protein]  (cytosol)
   Genes: YP_001084995.1

22. decanoyl-[acp]:NADP+ trans-2-oxidoreductase (R04962)
   Trans-Dec-2-enoyl-[acyl-carrier protei_c + NADPH + H+ => Decanoyl-[acp]; + NADP+  (cytosol)
   Genes: YP_001083589.1

23. octanoyl-[acp]:NADP+ trans-2-oxidoreductase (R04959)
   Trans-Oct-2-enoyl-[acyl-carrier protei_c + NADPH + H+ => Octanoyl-[acp]; + NADP+  (cytosol)
   Genes: YP_001083589.1

24. hexanoyl-[acp]:NADP+ trans-2-oxidoreductase (R04956)
   Trans-Hex-2-enoyl-[acyl-carrier protei_c + NADPH + H+ => Hexanoyl-[acp]; + NADP+  (cytosol)
   Genes: YP_001083589.1

25. Tetradecanoyl-[acyl-carrier protein]:malonyl-[acyl-carrier-protein] C-acyltransferase (decarboxylating) (R04968)
   Tetradecanoyl-[acp]; + Malonyl-[acyl-carrier protein] + H+ => 3-Oxohexadecanoyl-[acyl-carrier protei_c + CO2 + Acyl carrier protein  (cytosol)
   Genes: YP_001083175.1 or YP_001083897.1

26. 3-oxoacyl-[acyl-carrier-protein] reductase (n-C16:0) (3OAR160), EC 1.1.1.100, 2.3.1.-, 2.3.1.85, 2.3.1.86
   3-Oxohexadecanoyl-[acyl-carrier protei_c + H+ + NADPH => R-3-hydroxypalmitoyl-[acyl-carrier protein] + NADP+  (cytosol)
   Genes: YP_001083858.1 or YP_001085090.1 or YP_001084439.1 or YP_001084887.1

27. 3-hydroxyacyl-[acyl-carrier-protein] dehydratase (n-C16:0) (3HAD160), EC 2.3.1.-, 2.3.1.85, 2.3.1.86, 4.2.1.59, 4.2.1.61
   R-3-hydroxypalmitoyl-[acyl-carrier protein] => Trans-Hexadec-2-enoyl-[acyl-carrier protein] + H2O  (cytosol)
   Genes: YP_001084995.1

28. Acyl-CoA dehydrogenase (butanoyl-CoA) (ACOAD1f), EC 1.3.3.6, 1.3.8.1, 1.3.8.7, 1.3.99.-, 1.3.99.3
   Butanoyl-CoA + FAD => Crotonoyl-CoA + FADH2 + 2 H+  (cytosol)
   Genes: YP_001083194.1 or YP_001084846.1 or YP_001086010.1

29. Acyl-CoA dehydrogenase (hexanoyl-CoA) (ACOAD2f), EC 1.3.99.3
   FAD + Hexanoyl-CoA (n-C6:0CoA) <=> FADH2 + Trans-Hex-2-enoyl-CoA + 2 H+  (cytosol)
   Genes: YP_001083194.1 or YP_001084846.1 or YP_001085895.1 or YP_001086010.1

30. Acyl-CoA dehydrogenase (octanoyl-CoA) (ACOAD3f), EC 1.3.3.6, 1.3.8.7, 1.3.8.8, 1.3.99.-, 1.3.99.3
   FAD + Octanoyl-CoA (n-C8:0CoA) <=> FADH2 + Trans-Oct-2-enoyl-CoA + 2 H+  (cytosol)
   Genes: YP_001084846.1 or YP_001085895.1 or YP_001086010.1

31. Acyl-CoA dehydrogenase (decanoyl-CoA) (ACOAD4f), EC 1.3.99.3
   Decanoyl-CoA (n-C10:0CoA) + FAD <=> Trans-Dec-2-enoyl-CoA + FADH2 + 2 H+  (cytosol)
   Genes: YP_001084846.1 or YP_001084902.1 or YP_001085895.1 or YP_001086010.1

32. Acyl-CoA dehydrogenase (dodecanoyl-CoA) (ACOAD5f), EC 1.3.3.6, 1.3.8.7, 1.3.8.8, 1.3.99.-, 1.3.99.3
   Dodecanoyl-CoA (n-C12:0CoA) + FAD <=> Trans-Dodec-2-enoyl-CoA + FADH2 + 2 H+  (cytosol)
   Genes: YP_001084846.1 or YP_001084902.1 or YP_001085895.1 or YP_001086010.1

33. Acyl-CoA dehydrogenase (tetradecanoyl-CoA) (ACOAD6f), EC 1.3.3.6, 1.3.8.7, 1.3.8.8, 1.3.8.9, 1.3.99.-, 1.3.99.3
   FAD + Tetradecanoyl-CoA (n-C14:0CoA) <=> FADH2 + Trans-Tetradec-2-enoyl-CoA + 2 H+  (cytosol)
   Genes: YP_001084846.1 or YP_001084902.1 or YP_001085895.1 or YP_001086010.1

34. Stearoyl CoA desaturase  n C180CoA   n C181CoA (DESAT18), EC 1.14.19.1
   H+ + NADPH + O2 + Stearoyl-CoA (n-C18:0CoA) => 2 H2O + NADP+ + Octadecenoyl-CoA (n-C18:1CoA)  (cytosol)
   Genes: YP_001083138.1 or YP_001085889.1

35. 3-oxoacyl-[acyl-carrier-protein] reductase (n-C14:0) (3OAR140), EC 1.1.1.100, 2.3.1.-, 2.3.1.85, 2.3.1.86
   3-Oxotetradecanoyl-[acyl-carrier protein] + H+ + NADPH => (R)-3-Hydroxytetradecanoyl-[acyl-carrier protein] + NADP+  (cytosol)
   Genes: YP_001083858.1 or YP_001085090.1 or YP_001084439.1 or YP_001084887.1

36. 3-hydroxyacyl-[acyl-carrier-protein] dehydratase (n-C14:0) (3HAD140), EC 2.3.1.-, 2.3.1.85, 2.3.1.86, 4.2.1.59, 4.2.1.61
   (R)-3-Hydroxytetradecanoyl-[acyl-carrier protein] => Trans-Tetradec-2-enoyl-[acyl-carrier protein] + H2O  (cytosol)
   Genes: YP_001084995.1

37. tetradecanoyl-[acp]:NAD+ trans-2-oxidoreductase (R04966)
   Trans-Tetradec-2-enoyl-[acyl-carrier protein] + NADH + H+ => Tetradecanoyl-[acp]; + NAD+  (cytosol)
   Genes: YP_001083589.1

38. tetradecanoyl-[acp]:NADP+ trans-2-oxidoreductase (R04967)
   Trans-Tetradec-2-enoyl-[acyl-carrier protein] + NADPH + H+ => Tetradecanoyl-[acp]; + NADP+  (cytosol)
   Genes: YP_001083589.1

39. 3-hydroxyacyl-[acyl-carrier-protein] dehydratase (n-C18:0) (3HAD180), EC 2.3.1.-, 4.2.1.-, 4.2.1.61
   (R)-3-Hydroxyoctadecanoyl-[acyl-carrier protein] => Trans-octadec-2-enoyl-[acyl-carrier protein] + H2O  (cytosol)
   Genes: YP_001084995.1

40. octadecanoyl-[acp]:NAD+ trans-2-oxidoreductase (R07765)
   Trans-octadec-2-enoyl-[acyl-carrier protein] + NADH + H+ => Octadecanoyl-[acyl-carrier protein]; + NAD+  (cytosol)
   Genes: YP_001083589.1

41. butyryl-[acp]:NAD+ trans-2-oxidoreductase (R04429)
   But-2-enoyl-[acyl-carrier protei_c + NADH + H+ => Butyryl-[acp]; + NAD+  (cytosol)
   Genes: YP_001083589.1

42. butyryl-[acp]:NADP+ trans-2-oxidoreductase (R04430)
   But-2-enoyl-[acyl-carrier protei_c + NADPH + H+ => Butyryl-[acp]; + NADP+  (cytosol)
   Genes: YP_001083589.1

43. Acyl-CoA dehydrogenase (hexadecanoyl-CoA) (ACOAD7f), EC 1.3.3.6, 1.3.8.7, 1.3.8.8, 1.3.8.9, 1.3.99.-, 1.3.99.3
   FAD + Palmitoyl-CoA (n-C16:0CoA) <=> FADH2 + Trans-Hexadec-2-enoyl-CoA + 2 H+  (cytosol)
   Genes: YP_001084846.1 or YP_001085894.1 or YP_001086010.1

44. Fatty-acid-CoA thioesterase (hexadecanoate) (FACOAE160), EC 3.1.2.2, 3.1.2.22
   H2O + Palmitoyl-CoA (n-C16:0CoA) => CoA + H+ + Hexadecanoate (n-C16:0)  (cytosol)
   Genes: YP_001083967.1 or YP_001086089.1

45. Fatty acid  CoA ligase  hexadecanoate (FACOAL160), EC 6.2.1.3
   ATP + CoA + Hexadecanoate (n-C16:0) => AMP + Palmitoyl-CoA (n-C16:0CoA) + Diphosphate  (cytosol)
   Genes: YP_001083461.1 or YP_001084408.1